Caption: Predicted pathways (pentose phosphate pathway, glycolysis, glycogen and interrupted TCA cycle) for central carbon metabolism.
Paper: Acidithiobacillus ferrooxidans metabolism: from genome sequence to industrial applications. Jorge Valdés, et al. BMC Genomics. 2008;9:597-597. PMC2621215, F6
Pathway figure: Predicted pathways (pentose phosphate pathway, glycolysis, glycogen and interrupted TCA cycle) for central carbon metabolism
